Il17A mediated signaling pathway (Human)
Organism: Homo sapiens, Severe acute respiratory syndrome coronavirus 2
Type: Gene Ontology causal activity model

Activities:
1. cytokine activity, enabled by 8 [PMID 33723527]
   occurs in: extracellular region [PMID 33723527]
   part of: symbiont-mediated perturbation of host defense response [PMID 33723527]
   directly positively regulates (+) step 3 (IL17RA interleukin-17 receptor activity) [PMID 33723527]
   provides input for step 3 (IL17RA interleukin-17 receptor activity) [PMID 33723527]
2. cytokine activity, enabled by IL17A [PMID 12297109]
   occurs in: extracellular region [PMID 12297109]
   part of: interleukin-17A-mediated signaling pathway [PMID 12297109]
   directly positively regulates (+) step 3 (IL17RA interleukin-17 receptor activity) [PMID 27184415]
3. interleukin-17 receptor activity, enabled by IL17RA [PMID 27184415]
   occurs in: plasma membrane [PMID 27184415]
   part of: interleukin-17A-mediated signaling pathway [PMID 9367539]
   directly positively regulates (+) step 4 (IL17RC coreceptor activity) [PMID 20554964]
4. coreceptor activity, enabled by IL17RC [PMID 20554964]
   input: TRAF3IP2 [PMID 20554964]
   occurs in: plasma membrane [PMID 20554964]
   part of: interleukin-17A-mediated signaling pathway [PMID 20554964]
   directly positively regulates (+) step 5 (TRAF3IP2 ubiquitin protein ligase activity) [PMID 20554964]
5. ubiquitin protein ligase activity, enabled by TRAF3IP2 [PMID 19825828]
   input: TRAF6 [PMID 19825828]
   occurs in: extrinsic component of cytoplasmic side of plasma membrane [PMID 20554964]
   part of: interleukin-17A-mediated signaling pathway [PMID 19825828]
   directly positively regulates (+) step 6 (TRAF6 ubiquitin protein ligase activity) [PMID 19825828]
6. ubiquitin protein ligase activity, enabled by TRAF6 [PMID 18758450]
   input: MAP3K7 [PMID 18758450]
   occurs in: extrinsic component of cytoplasmic side of plasma membrane [PMID 19825828]
   part of: interleukin-17A-mediated signaling pathway [PMID 35183823]
   directly positively regulates (+) step 7 (MAP3K7 protein serine/threonine kinase activity) [PMID 18758450]
7. protein serine/threonine kinase activity, enabled by MAP3K7 [PMID 10702308]
   occurs in: cytoplasm [PMID 12242293]
   part of: interleukin-17A-mediated signaling pathway [PMID 31376257]

Gene products: 8, IL17A, IL17RA, IL17RC, MAP3K7, TRAF3IP2, TRAF6